(Glc)6
KEGG glycan G07196

Properties
  Mass: 990.9
  Composition: (Glc)6

Cross-references
  CCSD
  GlyTouCan: G49800ZN
  JCGGDB: JCGG-STR013025
